Regulon: Glycine regulon
Species: Shewanella amazonensis SB2B
Database: RegPrecise 3
Biological process: Glycine metabolism
Effector: Glycine
Regulator family: RF00504
Regulog: Glycine - Shewanellaceae
Regulator type: RNA regulatory element
Size: 1 genes in 1 operons
Method: comparative genomics reconstruction; positions are relative to the first gene's start codon

Regulated operons:
- glyP. Element: GATGAAGGTAGCAGG... at -357 (score 36.6); GCCTCTGGAGAGATC... at -240 (score 52.5). Genes: glyP (Sama_2953): Sodium/glycine symporter GlyP.
